# TGFB1 (transforming growth factor beta 1) (part 3 of 8)

Organism: Homo sapiens
Source: CollecTRI2
Regulator class: candidate transcription cofactor
Content: signed links from curated resources and from text mining of abstracts (ExTRI2); counts in brackets are statements of an increase or a decrease

Activated targets, continued:
- HMGCR: ExTRI2 (4 up, 0 down); PMID 26932266, 34140545, 22662110
- HMMR: ExTRI2 (3 up, 0 down); PMID 8663000, 31988250, 34270095
- HMOX1 (heme oxygenase 1): ExTRI2 (60 up, 20 down); PMID 12376363, 28423042, 35199318, 11018038, 24854244, 17567933, 9721696, 17307160 and 25 more
- HNRNPAB: ExTRI2; PMID 19837676
- HNRNPK (heterogeneous nuclear ribonucleoprotein K): ExTRI2; PMID 36439880
- HOTAIR (HOX transcript antisense RNA): ExTRI2 (6 up, 0 down); PMID 30698830, 24022994, 33313721, 29325547, 29280051
- HOXB7: ExTRI2; PMID 25542862
- HOXC8 (homeobox C8): ExTRI2; PMID 37099809
- HOXD-AS2: ExTRI2; PMID 32813021
- HOXD11: ExTRI2; PMID 24016758
- HOXD9: ExTRI2; PMID 32281284
- HPGD: ExTRI2; PMID 31812575, 24837432
- HPGDS: ExTRI2; PMID 7515058, 8425266, 23056222
- HPSE: ExTRI2; PMID 16320243
- HRAS: ExTRI2 (7 up, 1 down); PMID 20884686, 1544886, 21573446, 8407989, 8600161, 1332741, 35931724
- HRC: ExTRI2; PMID 27881436
- HRH1: ExTRI2; PMID 35031480
- HRH2: ExTRI2; PMID 35031480
- HRH3: ExTRI2; PMID 35031480
- HRH4: ExTRI2; PMID 35031480
- HS6ST2 (heparan sulfate 6-O-sulfotransferase 2): ExTRI2; PMID 22522458
- HSD17B1: ExTRI2 (2 up, 1 down); PMID 21914638, 31992765, 11827412
- HSD3B1: ExTRI2 (12 up, 2 down); PMID 1851115, 8027214, 2115428, 18511507, 21826657, 8536609, 21914638, 25057110 and 5 more
- HSD3B2: ExTRI2; PMID 31992765
- HSF1: ExTRI2 (6 up, 0 down); PMID 30887707, 31150929, 31545442
- HSP90AB1 (heat shock protein 90 alpha family class B member 1): ExTRI2; PMID 20599762
- HSP90B1: ExTRI2; PMID 37833927, 31970893
- HSPA4: ExTRI2 (8 up, 2 down); PMID 12366410, 18282468, 10398851, 18057187, 30543447, 19995547
- HSPA5: ExTRI2 (12 up, 0 down); PMID 32432758, 35607370, 21852685, 34993544, 28804222, 30059670, 37545482, 35165517 and 1 more
- HSPB1: ExTRI2 (15 up, 2 down); PMID 7168038, 22936401, 12649267, 18577533, 26859835, 21225223, 21467633, 20647091 and 5 more
- HSPB2: ExTRI2 (41 up, 0 down); PMID 27909724, 35619094, 12706291, 11909638, 21475886, 18407296, 28848138, 10814778 and 3 more
- HTRA1: ExTRI2 (8 up, 1 down); PMID 24135912, 19798546, 15206957, 24040176, 30610922
- IBSP: ExTRI2 (11 up, 1 down); PMID 17929179, 9178100, 25222336, 21344492, 16171436, 30805306, 32210829, 19492334 and 1 more
- ICAM1: ExTRI2 (34 up, 43 down); PMID 16734619, 9498534, 8752943, 21343678, 11884233, 17100776, 14500551, 26495794 and 56 more
- ICAM4: ExTRI2; PMID 33877318
- ID1: ExTRI2 (41 up, 25 down); PMID 19798702, 19079362, 31582374, 21184784, 33990575, 16845326, 20060813, 32059163 and 45 more
- ID3: ExTRI2 (12 up, 7 down); PMID 26322481, 33477984, 23060149, 15494533, 19022773, 25505291, 28030800, 21156287 and 14 more
- IDE: ExTRI2, GOA (2 up, 2 down); PMID 23257117
- IDO1: ExTRI2 (30 up, 15 down); PMID 9731757, 29730433, 38195462, 32226425, 32583005, 28864263, 29201185, 37577144 and 25 more
- IFI27: ExTRI2 (5 up, 0 down); PMID 33312752, 15086558, 12376463, 21851806, 9618305, 14609524, 10900331
- IFI44: ExTRI2; PMID 12781036
- IFI6: ExTRI2; PMID 14580871
- IFITM3: ExTRI2 (2 up, 0 down); PMID 31637620, 33364194, 34835072
- IFNB1 (interferon beta 1): ExTRI2 (3 up, 1 down); PMID 14729983, 34897916, 34379517, 28018859
- IFNK: ExTRI2 (5 up, 0 down); PMID 32060133, 29437968
- IGF1: ExTRI2 (41 up, 19 down); PMID 35611927, 18507013, 26106417, 1759543, 22573330, 26187065, 11375125, 10366413 and 31 more
- IGF1R (insulin like growth factor 1 receptor): ExTRI2 (3 up, 1 down); PMID 27862334, 27299695, 7515840, 21106882
- IGF2BP2: ExTRI2 (3 up, 0 down); PMID 35820364, 31261900
- IGFBP2: ExTRI2 (4 up, 3 down); PMID 7689954, 9688937, 7541944, 7514600, 9666352, 10737893, 9003003
- IGFBP3: ExTRI2 (84 up, 15 down); PMID 33256984, 8717444, 18507013, 18459102, 1383254, 10199559, 9843764, 15042604 and 58 more
- IGFBP7: ExTRI2 (27 up, 0 down); PMID 22383111, 33505428, 24427302, 9417882, 26974954, 18711401, 30834595, 22321149 and 9 more
- IGHA1: ExTRI2 (5 up, 1 down); PMID 28035353, 1760405, 8525908, 10652350, 7687769, 10064064, 7685519
- IGHMBP2: ExTRI2 (10 up, 4 down); PMID 17163490, 15282343, 23178076, 29940932, 18539926, 31298961, 11824373, 23633623 and 3 more
- IGKV1D-27: ExTRI2; PMID 9489948, 2491849
- IGKV2D-23: ExTRI2; PMID 10504498
- IGKV2D-26: ExTRI2 (5 up, 0 down); PMID 8506302, 7524977, 12095506, 8549665, 19082463
- IGKV2D-28: ExTRI2; PMID 11424088
- IGKV3D-20 (immunoglobulin kappa variable 3D-20): ExTRI2 (2 up, 0 down); PMID 19913614
- IGKV3D-25: ExTRI2; PMID 19827952
- IGKV5-2 (immunoglobulin kappa variable 5-2): ExTRI2; PMID 1522133
- IGKV7-3 (immunoglobulin kappa variable 7-3 (pseudogene)): ExTRI2 (4 up, 0 down); PMID 18161870, 1522126, 19082463
- IHH: ExTRI2 (10 up, 3 down); PMID 9112395, 15146555, 27741240, 20590658, 35406794, 18829534, 25519748, 25543835
- IKBKG: ExTRI2; PMID 10471535
- IKZF2: ExTRI2 (4 up, 0 down); PMID 35878935, 25733061, 28986067, 20181882
- IKZF4: ExTRI2; PMID 27791087
- IL10 (interleukin 10): ExTRI2 (88 up, 27 down); PMID 11282558, 8528940, 9047080, 14557415, 22562448, 21159663, 8808642, 17961177 and 73 more
- IL11: ExTRI2 (97 up, 0 down); PMID 34112817, 32576959, 8133053, 9488674, 37629170, 28462005, 23002206, 29381614 and 62 more
- IL13: ExTRI2 (13 up, 1 down); PMID 26227022, 22287592, 24250816, 16254005, 30221148, 30444930, 10224454, 23958565 and 2 more
- IL13RA1: ExTRI2; PMID 19380778
- IL16: ExTRI2 (6 up, 1 down); PMID 19279017, 19232499, 25940130, 23675204
- IL17A: ExTRI2 (51 up, 19 down); PMID 21647171, 18483277, 20685755, 27243813, 18454151, 28663097, 30088373, 26725561 and 67 more
- IL17F: ExTRI2 (4 up, 0 down); PMID 19119024, 20471290, 20131264, 25648768
- IL17RB (interleukin 17 receptor B): ExTRI2 (5 up, 1 down); PMID 28993429, 22070932, 18453574, 16522458
- IL19: ExTRI2; PMID 32306980, 22583192, 31973719
- IL1A: ExTRI2 (18 up, 10 down); PMID 9058804, 21189258, 8841435, 10102285, 34679187, 33683760, 2542408, 8889469 and 17 more
- IL1RN (interleukin 1 receptor antagonist): ExTRI2 (23 up, 3 down); PMID 8468489, 1829411, 8166209, 10076187, 7805748, 9543109, 1333850, 8528940 and 7 more
- IL20: ExTRI2; PMID 28360429, 32306980, 31973719
- IL22RA1: ExTRI2; PMID 21690049
- IL23A (interleukin 23 subunit alpha): ExTRI2 (5 up, 0 down); PMID 18802055, 20826783, 25648768
- IL23R: ExTRI2 (5 up, 1 down); PMID 18368049, 31263279, 19501566
- IL24: ExTRI2; PMID 32306980, 31973719, 20545760
- IL25: ExTRI2 (3 up, 0 down); PMID 20944558, 26840565, 36481301
- IL33: ExTRI2 (8 up, 2 down); PMID 21469118, 30251185, 35798804, 36949463, 32675345, 37028129, 35075279, 36481301 and 3 more
- IL33R: ExTRI2 (2 up, 1 down); PMID 35075279, 16263412, 31911623, 37028129
- IL37: ExTRI2; PMID 31099111
- IL6: ExTRI2 (248 up, 56 down); PMID 7749575, 8742067, 27574697, 9786634, 9058804, 23675204, 10212284, 29674727 and 193 more
- IL6ST: ExTRI2; PMID 17186705
- IL7R: ExTRI2; PMID 37547675
- IL9: ExTRI2 (33 up, 2 down); PMID 7930607, 30546961, 24108699, 20498357, 9819674, 20540113, 21360526, 20090929 and 16 more
- ILK: ExTRI2 (36 up, 1 down); PMID 12925691, 14637150, 27315599, 10871859, 10471536, 16728424, 16643659, 23517551 and 22 more
- INHA: ExTRI2 (5 up, 0 down); PMID 16720723, 25961838, 8344388
- INHBA: ExTRI2 (14 up, 2 down); PMID 14694161, 9496947, 26415587, 34970543, 35439976, 26150894, 36768622, 20573232 and 15 more
- INHBB: ExTRI2 (2 up, 0 down); PMID 26150894, 34671716, 27620967, 23077590, 6550758, 17310850
- INHBC (inhibin subunit beta C): ExTRI2; PMID 34641864
- INHBE: ExTRI2; PMID 30660615, 8612856, 23434502
- INPP5D: ExTRI2 (4 up, 0 down); PMID 17947710, 37749326, 15308103, 20404275
- INSM1 (INSM transcriptional repressor 1): ExTRI2 (6 up, 0 down); PMID 17071723, 7495726, 10652350, 10064064, 8466864
- INTS12: ExTRI2; PMID 24058608
- INTU: ExTRI2; PMID 24832798
- IPO7: ExTRI2; PMID 33548622
- IRAK3: ExTRI2 (4 up, 0 down); PMID 21278795, 20404275
- IRF2BPL: ExTRI2; PMID 22128021
- IRF3: ExTRI2; PMID 26611114
- IRF6: ExTRI2; PMID 23406900, 16780827
- IRF8: ExTRI2 (8 up, 0 down); PMID 17429842, 22078373, 27731422, 37802966, 12626771
- IRX4: ExTRI2; PMID 32820157
- IRX5: ExTRI2; PMID 25296644
- ISG15: ExTRI2; PMID 37144417
- ITGA1: ExTRI2 (3 up, 1 down); PMID 37269830, 32877667, 37702745, 34638439
- ITGA11: ExTRI2 (6 up, 0 down); PMID 26403263, 20410683, 19913614, 30808244, 37604222
- ITGA2: ExTRI2, SIGNOR (10 up, 0 down); PMID 1744142, 32350443, 11811501, 24519885, 8664214, 35093591, 9663488, 19422573
- ITGA2B: ExTRI2; PMID 14585373, 23602734
- ITGA3: ExTRI2, SIGNOR (6 up, 4 down); PMID 1744142, 34572296, 11811501, 11431430, 15084492, 14720123, 23786209, 7493912
- ITGA4: ExTRI2; PMID 14989763
- ITGA5: ExTRI2 (13 up, 0 down); PMID 26631499, 26873488, 30076848, 32143707, 35737738, 30046525, 24519885, 35695814 and 6 more
- ITGA7: ExTRI2; PMID 12421948
- ITGAE: ExTRI2 (75 up, 1 down); PMID 25909459, 22504655, 33977110, 32612153, 23126599, 35306373, 23562160, 17403056 and 60 more
- ITGAL: ExTRI2 (5 up, 1 down); PMID 2462560, 16301630, 14989763, 8608649, 8807571, 8383719, 21850266
- ITGAM: ExTRI2 (7 up, 5 down); PMID 26631499, 15746186, 10722871, 16778334, 33960108, 28557137, 24067469, 7852844 and 4 more
- ITGAV: ExTRI2 (16 up, 0 down); PMID 26334633, 16818646, 21935711, 11811501, 32143707, 28336232, 34827680, 28363829 and 9 more
- ITGAX (integrin subunit alpha X): ExTRI2 (5 up, 0 down); PMID 28557137, 12480499, 27632786, 8383719
- ITGB1: ExTRI2 (40 up, 3 down); PMID 20709799, 20149538, 18771813, 11147813, 15890339, 30021392, 7532433, 10757810 and 35 more
- ITGB3: ExTRI2 (23 up, 0 down); PMID 34993544, 36217893, 21935711, 21303533, 12733346, 30021392, 11811501, 25241549 and 10 more
- ITGB4: ExTRI2; PMID 25313366, 26221233
- ITGB5: ExTRI2 (2 up, 0 down); PMID 10964912, 25313366, 24519885
- ITGB6: ExTRI2 (19 up, 0 down); PMID 34621667, 21303922, 23958855, 21037076, 29274289, 27494713, 28349782, 27508097
- ITGB7: ExTRI2 (3 up, 0 down); PMID 9683663, 20664575, 15592526
- ITGB8: ExTRI2 (2 up, 1 down); PMID 32143707, 28535372, 28009100, 24944194, 21878622
- ITIH3: ExTRI2; PMID 37360572
- IVL: ExTRI2 (7 up, 2 down); PMID 34908107, 16393252, 11267935, 2211846, 15805105, 17310850, 34303011, 8359229 and 3 more
- JAG1: ExTRI2 (41 up, 7 down); PMID 26764364, 20169621, 34396798, 29140985, 12039979, 29154784, 20833210, 29076551 and 33 more
- JMJD6: ExTRI2; PMID 15072554
- JTB: ExTRI2 (2 up, 0 down); PMID 17369841
- JUN (Jun proto-oncogene, AP-1 transcription factor subunit): ExTRI2 (49 up, 10 down); PMID 14572313, 7521696, 8822202, 14723797, 9735409, 9614072, 10022869, 19105933 and 46 more
- JUNB: ExTRI2 (50 up, 2 down); PMID 16845326, 7698248, 31641227, 28943409, 23308222, 11267935, 7721958, 7547241 and 43 more
- KAT2A: ExTRI2; PMID 30128014
- KCNA1: ExTRI2; PMID 24467431
- KCNA3: ExTRI2 (2 up, 1 down); PMID 11003593, 12961089
- KCNA5 (potassium voltage-gated channel subfamily A member 5): ExTRI2 (5 up, 0 down); PMID 25451261
- KCNB1: ExTRI2; PMID 21412780
- KCND3: ExTRI2; PMID 23945069
- KCNJ15: ExTRI2; PMID 35740973
- KCNMA1: ExTRI2 (2 up, 0 down); PMID 24467431, 23761629
- KCNN4: ExTRI2 (12 up, 1 down); PMID 34794237, 24606313, 27567685, 25212242, 29242028, 27163196, 29780305, 24291552 and 3 more
- KCNQ1OT1: ExTRI2; PMID 35443864
- KDM1A: ExTRI2 (2 up, 1 down); PMID 33367935, 31830521, 34958158
- KDM3A: ExTRI2; PMID 36074918, 32092824
- KDM4B: ExTRI2 (2 up, 0 down); PMID 26485430
- KDM5A: ExTRI2; PMID 24068189
- KDM6B: ExTRI2 (5 up, 1 down); PMID 35278430, 23152497, 29070530, 31266808, 38055393
- KDM7A: ExTRI2 (2 up, 0 down); PMID 34249916, 31449970
- KIAA1755: ExTRI2; PMID 22281827
- KIF20A: ExTRI2; PMID 30489086
- KIF26B: ExTRI2; PMID 29880787
- KIF5A: ExTRI2; PMID 28676645
- KIF5B: ExTRI2; PMID 31204277
- KIR2DL4: ExTRI2; PMID 9933082, 15227739
- KISS1: ExTRI2 (2 up, 0 down); PMID 28988968
- KLF10 (KLF transcription factor 10): ExTRI2 (32 up, 2 down); PMID 20016760, 9153278, 23065670, 27592451, 20171187, 22563190, 12788480, 10750564 and 35 more
- KLF11: ExTRI2 (12 up, 1 down); PMID 17308981, 24333413, 27384304, 32331236, 21574058, 14697507, 25931269, 9748269 and 6 more
- KLF14 (KLF transcription factor 14): ExTRI2 (3 up, 0 down); PMID 31925990, 36584797
- KLF17: ExTRI2; PMID 25766320
- KLF6: ExTRI2 (7 up, 4 down); PMID 28315789, 29152072, 18753303, 28638139, 23547561, 26253191, 19076057, 16164628
- KLF8: ExTRI2 (7 up, 0 down); PMID 26320172, 35293014, 23504025
- KLF9: ExTRI2; PMID 11476943
- KLK3: ExTRI2 (5 up, 0 down); PMID 18163430, 10429421, 19141600, 21914638
- KLK4: ExTRI2 (5 up, 1 down); PMID 19462458, 30929801, 30243146, 25074495
- KLK8: ExTRI2; PMID 16955489
- KLRC1: ExTRI2 (14 up, 6 down); PMID 28165192, 34253166, 9933082, 15714583, 16424200, 34716584, 32806028, 11493613 and 3 more
- KLRC2: ExTRI2; PMID 15550116
- KLRD1: ExTRI2 (10 up, 2 down); PMID 9933082, 16424200, 15714583, 11493613, 10477392, 21540458
- KMO: ExTRI2; PMID 37482908
- KMT2A: ExTRI2; PMID 31570196
- KRAS (KRas proto-oncogene, GTPase): ExTRI2; PMID 33973871, 35931724
- KRT14: ExTRI2 (9 up, 0 down); PMID 10623468, 8679251, 32868298, 11348449, 25728352, 25477051, 12100379
- KRT16 (keratin 16): ExTRI2; PMID 22699208, 2450142
- KRT17: ExTRI2 (7 up, 1 down); PMID 28642156, 28703907, 37577522, 31369967
- KRT7: ExTRI2; PMID 34289987
- KRTAP2-3: ExTRI2 (2 up, 0 down); PMID 36170816
- L1CAM: ExTRI2 (25 up, 4 down); PMID 33710805, 32291413, 19435915, 24497324, 23162768, 21109948, 37822112, 22948185 and 7 more
- LAMA1: ExTRI2 (2 up, 0 down); PMID 11943665, 25531564
- LAMA2: ExTRI2; PMID 36514952
- LAMA3: ExTRI2 (2 up, 0 down); PMID 18664273, 7635220
- LAMB1: ExTRI2; PMID 10505687
- LAMB2: ExTRI2 (2 up, 0 down); PMID 7493638, 15087281, 20971881
- LAMB3: ExTRI2 (4 up, 0 down); PMID 32350443, 18664273, 32879156, 7635220
- LAMC1: ExTRI2 (4 up, 0 down); PMID 16180102, 34218518
- LAMC2: ExTRI2 (7 up, 0 down); PMID 18664273, 7635220, 12519076, 36793862, 33536206, 30524284, 10749670
- LASP1: ExTRI2 (2 up, 1 down); PMID 34912481, 25252758, 33074595
- LATS1 (large tumor suppressor kinase 1): ExTRI2 (2 up, 0 down); PMID 28076850, 34200497
- LAYN: ExTRI2 (2 up, 0 down); PMID 34470859, 26410531
- LBH: ExTRI2 (8 up, 0 down); PMID 33666830, 25707478, 25557837, 36110098, 36917392, 26686634
- LCLAT1: ExTRI2 (2 up, 0 down); PMID 28751023
- LDHA: ExTRI2 (2 up, 0 down); PMID 34963461, 37653539, 24796928
- LDLR: ExTRI2 (5 up, 0 down); PMID 1464611, 1445491, 9641167, 23197320, 10749696, 34134519
- LDLRAD4: ExTRI2 (3 up, 0 down); PMID 24627487, 21448135, 32596862
- LECT2: ExTRI2 (2 up, 0 down); PMID 35928681
- LEF1: ExTRI2 (7 up, 0 down); PMID 31848806, 16010672, 33847014, 37802966, 15684397, 31027181
- LEFTY1 (left-right determination factor 1): ExTRI2 (2 up, 1 down); PMID 33409963, 9348041, 10349618, 21829537, 32614127, 8610011, 10976989, 23407711 and 1 more
- LGALS1: ExTRI2 (11 up, 0 down); PMID 16900348, 24928277, 28417017, 24595374, 27186290, 1940549, 26551914, 38015516 and 1 more
- LGALS4: ExTRI2 (2 up, 0 down); PMID 21370740, 14610066, 11114293
- LGALS7 (galectin 7): ExTRI2; PMID 30594507, 34643340
- LGALS9 (galectin 9): ExTRI2 (2 up, 0 down); PMID 33295886, 34234778, 23064791
- LGR5: ExTRI2 (7 up, 2 down); PMID 31417548, 23950932, 22899304, 29048660, 34108617, 33767593
- LGR6: ExTRI2; PMID 26211188
- LHCGR: ExTRI2 (10 up, 1 down); PMID 3021143, 3030692, 15269104, 1327204, 12135904, 8318582, 22305102, 3026778
- LHX2 (LIM homeobox 2): ExTRI2; PMID 24423492
- LHX9: ExTRI2 (2 up, 0 down); PMID 31788020, 23069856
- LIF: ExTRI2 (41 up, 3 down); PMID 7933804, 9058804, 20181800, 9439810, 15388676, 23891907, 25885043, 19345330 and 16 more
- LIG4: ExTRI2 (3 up, 0 down); PMID 25319009, 27237972
- LILRB1: ExTRI2 (2 up, 0 down); PMID 35917968, 29282306
- LILRB2: ExTRI2; PMID 24100613
- LIMK1: ExTRI2 (2 up, 0 down); PMID 30837367, 36722453
- LIMK2: ExTRI2; PMID 24509905
- LIMS1: ExTRI2 (2 up, 0 down); PMID 21390327, 17656471
- LIMS2: ExTRI2; PMID 18480182
- LIN28B: ExTRI2 (3 up, 1 down); PMID 25354942, 29748571, 31413295
- LIN7A: ExTRI2; PMID 36185374
- LINC-ROR: ExTRI2; PMID 29280051
- LINC00028: ExTRI2; PMID 32085895
- LINC00115: ExTRI2 (3 up, 0 down); PMID 31599491
- LINC00239: ExTRI2; PMID 34016746
- LINC00273: ExTRI2 (2 up, 0 down); PMID 32017082
- LINC00511: ExTRI2; PMID 36594176
- LINC00941: ExTRI2; PMID 32495722
- LINC01013: ExTRI2; PMID 35759180
- LINC01592 (long independently transcribed non-coding RNA 1592): ExTRI2 (2 up, 0 down); PMID 34032608
- LINC01614: ExTRI2; PMID 31263577
- LIX1L: ExTRI2; PMID 36478492
- LMCD1: ExTRI2 (4 up, 0 down); PMID 37039151, 34968577
- LMO1: ExTRI2 (4 up, 0 down); PMID 30321496, 17471240
- LMO7: ExTRI2 (4 up, 0 down); PMID 15737692, 30586711
- LMTK2: ExTRI2; PMID 32117984
- LNPEP (leucyl and cystinyl aminopeptidase): ExTRI2; PMID 24532823
- LOX (lysyl oxidase): ExTRI2 (85 up, 3 down); PMID 30917408, 26185036, 10616214, 27335131, 34878944, 9138095, 36927534, 21498085 and 53 more
- LOXL1: ExTRI2 (6 up, 1 down); PMID 30045039, 29401156, 25524772, 34283938, 15260889, 21948647, 30257391, 33545201 and 3 more
- LOXL2: ExTRI2 (13 up, 1 down); PMID 35550189, 27720259, 28764769, 33248114, 37062903, 25048396, 30177819, 23357697 and 4 more
- LOXL3: ExTRI2 (5 up, 0 down); PMID 30045039, 21546528, 35841383, 23357697
- LOXL4: ExTRI2 (8 up, 0 down); PMID 18586005, 30045039, 23572561, 27645581, 31705627, 23357697
- LPAL2: ExTRI2; PMID 33877318
- LPAR1: ExTRI2 (2 up, 0 down); PMID 33292225
- LPCAT4: ExTRI2 (2 up, 0 down); PMID 23034213
- LPP: ExTRI2, SIGNOR (7 up, 0 down); PMID 22886954, 21996749, 32299913
- LRG1: ExTRI2 (3 up, 0 down); PMID 31830829, 33747808, 34516824, 22382496, 32278969
- LRIG1: ExTRI2; PMID 23103542
- LRP1: ExTRI2 (3 up, 1 down); PMID 8656060, 15161872, 9228067, 28860147, 17068624, 22412921, 10723094, 31023188
- LRP5: ExTRI2 (3 up, 0 down); PMID 15040835, 24921217, 33837090
- LRRC15: ExTRI2 (3 up, 0 down); PMID 32210091, 29764866, 33063919
- LRRC17: ExTRI2; PMID 37774061
- LRRC32: ExTRI2 (5 up, 2 down); PMID 29618665, 23576681, 37293157, 19666573, 30976112, 33203838, 27448748, 37348791
- LTA4H: ExTRI2; PMID 20728205
- LTBP1: ExTRI2 (11 up, 0 down); PMID 28096433, 15880704, 37084874, 10551816, 31196201, 14708940, 16100456, 14626352 and 5 more
- LTBP2: ExTRI2 (6 up, 0 down); PMID 34054916, 9862226, 22515403
- LTBP3: ExTRI2 (7 up, 1 down); PMID 21625455, 16223572, 25313366, 12154076, 18672106, 28812215, 12062452
- LTBP4: ExTRI2; PMID 25313366, 18487557, 11683420, 23223528
- LTC4S: ExTRI2 (8 up, 0 down); PMID 9916739, 34437574
- LZTFL1: ExTRI2; PMID 37931361
- MACC1: ExTRI2; PMID 30742067
- MAD2L2: ExTRI2 (4 up, 0 down); PMID 27488450, 27122545, 27712588
- MAEL: ExTRI2; PMID 30082413
- MAF: ExTRI2 (9 up, 1 down); PMID 26139534, 19414776, 20042469, 28779082, 29127150, 16343439, 22001828
- MAFK: ExTRI2; PMID 26923328
- MAGED1: ExTRI2; PMID 29516958
- MALAT1: ExTRI2 (15 up, 0 down); PMID 28388584, 24449823, 29794480, 27565324, 27693631, 27019196, 27144026, 35711822 and 5 more
- MAN1B1: ExTRI2 (2 up, 0 down); PMID 22109885
- MANEA: ExTRI2; PMID 37690680
- MAP1LC3A: ExTRI2 (11 up, 3 down); PMID 34419603, 27029904, 32777238, 20876581, 26286721, 29505816, 35359416, 25127907 and 7 more
- MAP1S: ExTRI2 (2 up, 0 down); PMID 26571030, 31354295
- MAP2: ExTRI2; PMID 24923762
- MAP2K1: ExTRI2 (2 up, 1 down); PMID 10942524, 9712718, 20926789
- MAP2K3: ExTRI2 (5 up, 0 down); PMID 17299140, 12589052, 31545406, 12374793, 18299321
- MAP2K4: ExTRI2; PMID 30366472
- MAP2K7: ExTRI2 (4 up, 0 down); PMID 33148869, 23764028, 21860657, 18586026, 33595864, 23178117
- MAP3K10: ExTRI2; PMID 19556242
- MAP3K19 (mitogen-activated protein kinase kinase kinase 19): ExTRI2; PMID 37998736
- MAP3K7: ExTRI2 (47 up, 2 down); PMID 27048361, 33148869, 21873631, 15276467, 16556914, 30626936, 33377616, 31419505 and 39 more
- MAP3K9: ExTRI2 (2 up, 0 down); PMID 36335471
- MAP4K1: ExTRI2 (3 up, 0 down); PMID 10224067
- MAPK1: ExTRI2 (112 up, 10 down); PMID 29705706, 33148869, 23229794, 33480071, 11002426, 17439748, 29119737, 11848492 and 98 more
- MAPK10: ExTRI2; PMID 35294121
- MAPK14 (mitogen-activated protein kinase 14): ExTRI2 (100 up, 9 down); PMID 27541934, 33148869, 23301526, 20843298, 31398421, 9600067, 16598785, 12374793 and 93 more
- MAPK3: ExTRI2 (20 up, 3 down); PMID 14572313, 14723797, 11707697, 8798398, 8663331, 30864551, 9044838, 7706248 and 11 more
- MAPK7 (mitogen-activated protein kinase 7): ExTRI2 (2 up, 0 down); PMID 18588859
- MAPK8: ExTRI2 (59 up, 5 down); PMID 29705706, 29423686, 18552272, 10224067, 16157589, 10462047, 9735409, 26869361 and 49 more
- MAPK9: ExTRI2 (5 up, 1 down); PMID 10462047, 9312063, 11836565, 9233830, 9044838, 26486942
- MAPKAP1: ExTRI2; PMID 30217824
- MAPKAPK2: ExTRI2 (2 up, 0 down); PMID 30130411, 21074607, 16772519
- MAT2A: ExTRI2 (3 up, 0 down); PMID 12029623, 30926424
- MATN3: ExTRI2; PMID 24934313
- MBD2: ExTRI2; PMID 35086828
- MBP: ExTRI2; PMID 14648590, 8175753
- MBTPS1: ExTRI2; PMID 26376826
- MCAM: ExTRI2 (12 up, 2 down); PMID 34662464, 17273784, 29777784, 36314682, 25238572, 21358594, 34883119, 28827364 and 2 more
- MCEMP1: ExTRI2 (2 up, 0 down); PMID 37873485
- MDM2: ExTRI2 (11 up, 1 down); PMID 19955655, 33955525, 26349313, 29614506, 21091766, 19811448, 28100501, 15222754
- MECP2: ExTRI2 (5 up, 0 down); PMID 32634579, 30462328, 23960241, 27295431, 30597142
- MED15: ExTRI2 (2 up, 0 down); PMID 25791637, 24374838
- MEF2A: ExTRI2 (11 up, 0 down); PMID 31031620, 36624941, 23522250, 19935709, 25087096
- MEF2C: ExTRI2 (4 up, 0 down); PMID 23342164, 23522250, 15363409, 12374778
- MEG8: ExTRI2; PMID 30262664
- MEOX1: ExTRI2 (2 up, 0 down); PMID 32241049, 29678882, 34163071, 32411720
- MERTK: ExTRI2 (2 up, 0 down); PMID 26962228, 29379818
- MET: ExTRI2 (15 up, 5 down); PMID 27364974, 15339794, 30004628, 22890162, 11469916, 25898827, 16696008, 21931759 and 7 more
- METRN: ExTRI2; PMID 25873382
- METTL14: ExTRI2; PMID 35377493
- METTL3: ExTRI2 (3 up, 0 down); PMID 38133427, 32070750, 33150686, 35377493, 31982139
- MFAP2: ExTRI2; PMID 37635348
- MFAP4: ExTRI2; PMID 31315432
- MFAP5: ExTRI2; PMID 26054006
- MFGE8: ExTRI2 (6 up, 1 down); PMID 30555301, 34440100, 25130376, 36138295
- MFSD11: ExTRI2 (10 up, 0 down); PMID 1935770, 7989466, 8089605, 8421082, 7565477
- MGAT5: ExTRI2 (4 up, 1 down); PMID 22451656, 7890758, 24913443
- MGMT: ExTRI2 (2 up, 1 down); PMID 32813021, 31250154
- MGP: ExTRI2 (11 up, 3 down); PMID 8385674, 9252566, 15281095, 10569244, 11374031, 17044981, 32506856, 35168405 and 1 more
- MIA2: ExTRI2; PMID 12586826
- MIA3: ExTRI2 (3 up, 0 down); PMID 37067501, 28039913
- MIB1: ExTRI2; PMID 15355909
- MICAL2: ExTRI2; PMID 33453238
- MICALL2: ExTRI2; PMID 37690696
- MIF: ExTRI2 (4 up, 0 down); PMID 9932108, 15037585, 37745856, 20830230, 25882815
- MIR100: ExTRI2 (3 up, 1 down); PMID 29748571, 31413295, 34569659, 33941855
- MIR100HG: ExTRI2 (5 up, 0 down); PMID 33941855, 29748571, 35472619, 30525087
- MIR101-2 (microRNA 101-2): ExTRI2 (2 up, 0 down); PMID 31266808
- MIR10A: ExTRI2 (2 up, 0 down); PMID 24100613, 22544395
- MIR10B (microRNA 10b): ExTRI2 (4 up, 0 down); PMID 24457988, 28393237, 31602239, 28512126
- MIR1245A: ExTRI2; PMID 22491735
- MIR125A: ExTRI2 (2 up, 0 down); PMID 28140520, 25256711, 30886169
- MIR125B1: ExTRI2; PMID 33941855
- MIR126: ExTRI2; PMID 29981742
- MIR1269A: ExTRI2; PMID 25872451
- MIR1290: ExTRI2 (4 up, 0 down); PMID 32319530
- MIR130A: ExTRI2; PMID 37958504
- MIR132: ExTRI2 (8 up, 0 down); PMID 28798331, 25983322, 32965772, 31325434, 35521312, 26121747
- MIR134: ExTRI2; PMID 24258346
- MIR135B: ExTRI2 (3 up, 2 down); PMID 30526325, 33404840, 34656066, 37031821
- MIR141: ExTRI2 (2 up, 1 down); PMID 18698484, 26783187, 31629025
- MIR145: ExTRI2 (17 up, 8 down); PMID 29232160, 23457217, 21762377, 28104472, 26165705, 37905061, 25876136, 37610521 and 12 more
- MIR146B: ExTRI2 (3 up, 0 down); PMID 22570175, 26451077
- MIR181A1: ExTRI2 (2 up, 0 down); PMID 28910321
- MIR181A2: ExTRI2; PMID 34943951
- MIR182: ExTRI2 (11 up, 1 down); PMID 31247272, 34953475, 24445397, 23006329, 27996004, 30087144, 23006324
- MIR183: ExTRI2 (4 up, 0 down); PMID 27448586, 24586048, 30906652
- MIR199A1: ExTRI2 (4 up, 0 down); PMID 31740785, 28240316
- MIR199A2: ExTRI2 (4 up, 0 down); PMID 23657814, 32499481, 32867783, 37958504
- MIR210: ExTRI2; PMID 33230479
- MIR212: ExTRI2; PMID 33495813
- MIR215: ExTRI2 (4 up, 0 down); PMID 31356112, 28402522, 33859055, 33456536, 33826035, 26317904, 33614494
- MIR216A: ExTRI2 (7 up, 0 down); PMID 25501921, 31378905, 34841287, 20713358, 19543271
- MIR221 (microRNA 221): ExTRI2 (3 up, 2 down); PMID 25928257, 27174021, 33657395, 23944957, 26806834
- MIR223: ExTRI2 (2 up, 0 down); PMID 29689569
- MIR23A: ExTRI2 (8 up, 0 down); PMID 25030422, 22752005, 23437179, 24584347, 25347474, 29050223, 37508356, 21241464
- MIR23B: ExTRI2; PMID 31235073
- MIR25 (microRNA 25): ExTRI2; PMID 27941951
- MIR27A: ExTRI2; PMID 23034448, 28702135
- MIR302A: ExTRI2; PMID 24423359
- MIR31: ExTRI2 (4 up, 1 down); PMID 31874165, 33655578, 30130620, 23233723, 20826792
- MIR320A: ExTRI2; PMID 33430962
- MIR33A: ExTRI2 (2 up, 0 down); PMID 25155445, 25880168
- MIR34A: ExTRI2 (10 up, 6 down); PMID 25322725, 23991105, 32777238, 30853453, 22975373, 28408209, 21402698, 23770290 and 7 more
- MIR373 (microRNA 373): ExTRI2; PMID 24709321, 29723660
- MIR374B: ExTRI2; PMID 30565701
- MIR375: ExTRI2 (3 up, 0 down); PMID 32582987, 31921861, 34688334
- MIR377 (microRNA 377): ExTRI2; PMID 21659760
- MIR382: ExTRI2; PMID 20716515
- MIR433: ExTRI2 (5 up, 0 down); PMID 25750628, 31341885, 24280747, 23868013, 30733880
- MIR4417: ExTRI2; PMID 29127306
- MIR449A (microRNA 449a): ExTRI2 (2 up, 0 down); PMID 36781680, 27351886
- MIR455: ExTRI2 (2 up, 0 down); PMID 33230479, 32584608
- MIR486-1: ExTRI2; PMID 28377507
- MIR487A: ExTRI2 (2 up, 0 down); PMID 27019625
- MIR487B: ExTRI2; PMID 24258346
- MIR488: ExTRI2; PMID 31173306
- MIR491: ExTRI2; PMID 27484289
- MIR494: ExTRI2 (4 up, 1 down); PMID 33247701, 22544933, 24859161, 31076630
- MIR503: ExTRI2; PMID 30996288
- MIR503HG (MIR503 host gene): ExTRI2 (2 up, 0 down); PMID 32603313
- MIR520E (microRNA 520e): ExTRI2 (2 up, 0 down); PMID 30475986
- MIR520H: ExTRI2; PMID 30158641
- MIR541: ExTRI2; PMID 31934078
- MIR571: ExTRI2; PMID 22412969
- MIR574 (microRNA 574): ExTRI2 (4 up, 0 down); PMID 28042090
- MIR577: ExTRI2 (2 up, 0 down); PMID 30879950
- MIR620: ExTRI2; PMID 32583575
- MIR640: ExTRI2; PMID 32630670
- MIR655: ExTRI2; PMID 24258346
- MIR92B: ExTRI2; PMID 37867958
- MIR942: ExTRI2; PMID 30097701
- MIR95: ExTRI2 (2 up, 1 down); PMID 29073595, 26315535, 27274768
- MIR96: ExTRI2 (2 up, 1 down); PMID 21368581, 30406154, 25531317
- MIR99A: ExTRI2; PMID 34820151
- MIR99AHG: ExTRI2; PMID 37725664
- MIRLET7A2 (microRNA let-7a-2): ExTRI2; PMID 33941855
- MIRLET7I: ExTRI2; PMID 33239422
- MIXL1: ExTRI2 (2 up, 0 down); PMID 15982639, 25521758, 17568773, 21646355
- MKI67: ExTRI2; PMID 29620286, 28785877
